prenylcysteine oxidase
Rhea reaction RHEA:30231

Enzyme classification: EC 1.8.3.5, prenylcysteine oxidase; EC 1.8.3.6, farnesylcysteine lyase
Equation: S-(2E,6E)-farnesyl-L-cysteine + O2 + H2O = (2E,6E)-farnesal + L-cysteine + H2O2
Left side:
- S-(2E,6E)-farnesyl-L-cysteine [S-[(2E,6E)-farnesyl]-L-cysteine zwitterion]: CHEBI:62141; formula C18H31NO2S, charge 0; SMILES CC(C)=CCC/C(C)=C/CC/C(C)=C/CSC[C@H]([NH3+])C(=O)[O-]
- O2 [dioxygen]: CHEBI:15379; formula O2, charge 0; SMILES O=O
- H2O [water]: CHEBI:15377; formula H2O, charge 0; SMILES O
Right side:
- (2E,6E)-farnesal [(2-trans,6-trans)-farnesal]: CHEBI:15894; formula C15H24O, charge 0; SMILES CC(C)=CCC/C(C)=C/CC/C(C)=C/C=O
- L-cysteine [L-cysteine zwitterion]: CHEBI:35235; formula C3H7NO2S, charge 0; SMILES [NH3+][C@@H](CS)C(=O)[O-]
- H2O2 [hydrogen peroxide]: CHEBI:16240; formula H2O2, charge 0; SMILES OO
Reaction SMILES (left to right): CC(C)=CCC/C(C)=C/CC/C(C)=C/CSC[C@H]([NH3+])C(=O)[O-].O=O.[H]O[H]>>[H]C(=O)/C=C(\C)CC/C=C(\C)CCC=C(C)C.[NH3+][C@@H](CS)C(=O)[O-].[H]OO[H]
Status: approved, chemically balanced.
Gene Ontology function: GO:0102149 farnesylcysteine lyase activity
Cross-references: MetaCyc RXN-11623; KEGG R09562
Specific form of: an S-polyprenyl-L-cysteine + O2 + H2O = a polyprenal + L-cysteine + H2O2 (RHEA:53892)

Enzymes curated in Swiss-Prot (10 proteins, 7 organisms):
- Arabidopsis thaliana (Mouse-ear cress): FCLY, Farnesylcysteine lyase (P57681; experimental; PMID:17425716)
- Bos taurus (Bovine): PCYOX1, Prenylcysteine oxidase 1 (F1N2K1; physiological direction left-to-right; experimental; PMID:9287348); PCYOX1L, Prenylcysteine oxidase 1-like (Q0P5H1; physiological direction left-to-right; by similarity)
- Homo sapiens (Human): PCYOX1L, Prenylcysteine oxidase 1-like (Q8NBM8; physiological direction left-to-right; curator inference; PMID:39322016); PCYOX1, Prenylcysteine oxidase 1 (Q9UHG3; physiological direction left-to-right; experimental; PMID:10585463, PMID:11078725, PMID:12186880)
- Macaca fascicularis (Crab-eating macaque) (Cynomolgus monkey): PCYOX1, Prenylcysteine oxidase 1 (Q95KC9; physiological direction left-to-right; by similarity)
- Mus musculus (Mouse): Pcyox1l, Prenylcysteine oxidase 1-like (Q8C7K6; physiological direction left-to-right; by similarity); Pcyox1, Prenylcysteine oxidase 1 (Q9CQF9; physiological direction left-to-right; by similarity)
- Pongo abelii (Sumatran orangutan) (Pongo pygmaeus abelii): PCYOX1, Prenylcysteine oxidase 1 (Q5R748; physiological direction left-to-right; by similarity)
- Rattus norvegicus (Rat): Pcyox1, Prenylcysteine oxidase 1 (Q99ML5; physiological direction left-to-right; by similarity)

Literature: PMID:19969520, PMID:11078725, PMID:17425716, PMID:12186880
